Organism: Homo sapiens

Steps, following the curated links (steps without a link are placed after those that make their inputs):

Step 1: Unknown hydroxyproline carrier transports cytosolic HPRO into the mitochondrial matrix
Equation: HPRO [cytosol] -> HPRO [mitochondrial matrix]
Catalysed by: HPRO carrier [mitochondrial inner membrane], L-hydroxyproline transmembrane transporter activity
Cytosolic hydroxyproline (HPRO) is transported into the mitochonrial matrix in a saturable process distinct from the one responsible for proline uptake. The carrier that mediates this process has not been identified, however (Atlante et al. 1996).
Where:
  HPRO = trans-4-hydroxy-L-proline zwitterion
PMID: 8915003
Next: step 2

Step 2: PRODH2:FAD dimer dehydrogenates HPRO to 1-pyrroline-3-hydroxy-5-carboxylate
Equation: HPRO + quinone -> quinol + 1PYR-3OH-5COOH + H+
Compartment: mitochondrial matrix
Catalysed by: HYPDH dimer [mitochondrial inner membrane], proline dehydrogenase activity (EC 1.5.5.2)
PRODH2 dimer dehydrogenates hydroxyproline (HPRO) to form 1-pyrroline-3-hydroxy-5-carboxylate (Adams & Goldstone 1960). The enzyme is associated with FAD and ubiquinone (not annotated here) is the likely electron acceptor (Summitt et al. 2015). The mitochondrial localization of the reaction is inferred from studies of HPRO catabolism in rat and bovine systems (Adams & Frank 1980), and the localization of PRODH2 to the inner mitochondrial membrane is inferred from that of the homologous mouse protein (Da Cruz et al. 2003).
Where:
  quinone = 1,4-benzoquinones
  quinol = hydroquinones
  1PYR-3OH-5COOH = (3R,5S)-1-pyrroline-3-hydroxy-5-carboxylate
  HYPDH dimer = complex of 2 PRODH2:FAD
  PRODH2:FAD = complex of PRODH2, FAD
PMID: 12865426, 6250440, 25697095, 13681368
Next: step 3

Step 3: ALDH4A1 converts 1PYR-3OH-5COOH to 4-OH-L-glutamate
Equation: NAD + 2 H2O + 1PYR-3OH-5COOH -> NADH + 4OH-L-Glu + H+
Compartment: mitochondrial matrix
Catalysed by: ALDH4A1 dimer, L-glutamate gamma-semialdehyde dehydrogenase (NAD+) activity (EC 1.2.1.88)
Mitochondrial delta-1-pyrroline-5-carboxylate dehydrogenase (ALDH4A1) catalyzes the reaction sequence, here represented as a single event, of 1PYR-3OH-5COOH and NAD+ to form 4-OH-L-glutamate and NADH + H+. ALDH4A1 also catalyzes the corresponding reaction of proline catabolism, as shown in biochemical and structural studies (Adams & Goldstone 1960; Srivastava et al. 2012), and mutations in ALDH4A1 disrupt both catabolic processes in human patients (Valle et al. 1979).
Where:
  4OH-L-Glu = erythro-4-hydroxy-L-glutamate(1-)
  ALDH4A1 dimer = complex of 2 ALDH4A1
PMID: 22516612, 500817, 13681370
Next: step 4

Step 4: PXLP-K279-GOT2 dimer transaminates 4-OH-L-glutamate to 4-hydroxy-2-oxoglutarate (HOG)
Equation: 4OH-L-Glu + 2OG -> HOG + L-Glu
Compartment: mitochondrial matrix
Catalysed by: GOT2 dimer, (4S)-4-hydroxy-L-glutamate:2-oxoglutarate transaminase activity (EC 2.6.1.23)
GOT2 dimer transaminates 4-OH-L-glutamate (4-OH-L-Glu) and 2-oxoglutarate (2OG) to form 4-hydroxy-2-oxoglutarate (HOG) and L-Glu. The ability of human GOT2 to catalyze this reaction has been inferred from studies of its rat homologue (Goldstone & Adams; Maitra & Dekker 1964).
Where:
  2OG = 2-oxoglutarate(2-)
  HOG = D-4-hydroxy-2-oxoglutarate(2-)
  L-Glu = L-glutamate(1-)
  GOT2 dimer = complex of 2 PXLP-K279-GOT2
  PXLP-K279-GOT2: with N6-pyridoxal phosphate-L-lysine at 279
PMID: 13948827, 14170323
Next: step 5

Step 5: (4R)-4-hydroxy-2-oxoglutarate => glyoxylate + pyruvate
Equation: HOG -> glyoxylate + Pyruvate
Compartment: mitochondrial matrix
Catalysed by: HOGA1 tetramer, (R,S)-4-hydroxy-2-oxoglutarate aldolase activity (EC 4.1.3.16)
Mitochondrial HOGA1 aldol-cleaves 4-OH-2-oxoglutarate (HOG) to glyoxylate and pyruvate. The mature protein lacks a 25-residue mitochondrial targeting sequence and forms a homotetramer (Riedel et al. 2011).
Where:
  HOGA1 tetramer = complex of 4 HOGA1
PMID: 21998747
Next: step 8, step 6

Step 6: glyoxylate(in) = glyoxylate(out)
Equation: glyoxylate [mitochondrial matrix] -> glyoxylate [cytosol]
Catalysed by: plasma membrane glyoxylate carrier [plasma membrane], transmembrane transporter activity
Glyoxylate generated in the mitochondrion can enter the cytosol but the carrier that mediates its entry has not been identified (Wanders et al. 2016).
PMID: 26858947
Follows, from another pathway: GS-MCA spontaneously hydrolyzes
Next: step 7

Step 7: glyoxylate(in) = glyoxylate(out)
Equation: glyoxylate [cytosol] -> glyoxylate [peroxisomal matrix]
Catalysed by: peroxisomal glyoxylate carrier [peroxisomal membrane], transmembrane transporter activity
Cytosolic glyoxylate can enter the peroxisome but the carrier that mediates its entry has not been identified (Wanders et al. 2016).
PMID: 26858947
Next: step 13, step 14, step 11

Step 8: glyoxylate + L-alanine => glycine + pyruvate
Equation: glyoxylate + L-Ala -> Gly + Pyruvate
Compartment: mitochondrial matrix
Catalysed by: AGXT2 tetramer, L-alanine:glyoxylate transaminase activity (EC 2.6.1.44)
Mitochondrial AGXT2 (alanine-glyoxylate transaminase 2) catalyzes the irreversible reaction of glyoxylate and alanine to form glycine and pyruvate (Rodionov et al. 2010). The active form of the enzyme is inferred to be a homotetramer from the properties of the homologous rat protein, which has been purified and characterized in vitro (Tamaki et al.990). Most conversion of glyoxylate to glycine in vivo appears to occur in the peroxisome, catalyzed by AGXT, and the physiological role of the AGXT2 reaction is unclear.
Where:
  L-Ala = L-alanine zwitterion
  Gly = glycine zwitterion
  AGXT2 tetramer = complex of 4 PXLP-AGXT2
  PXLP-AGXT2: with N6-pyridoxal phosphate-L-lysine at 350
PMID: 20018850, 2158891
Leads on, in another pathway, to: PXLP-K754-GLDC dimer decarboxylates Gly

Step 9: glycolate(in) = glycolate(out)
Equation: glycolate [cytosol] -> glycolate [peroxisomal matrix]
Catalysed by: PXMP2 trimer [peroxisomal membrane], channel activity
Peroxisomal membrane protein 2 (PXMP2) homotrimer is inferred from the properties of its mouse homolog to form a channel in the peroxisomal membrane that allows the passage of glycolate and other molecules with molecular masses less than 200 Da between the cytosol and the peroxisomal matrix (Rokka et al. 2009; Wanders et al. 2016).
Where:
  PXMP2 trimer = complex of 3 PXMP2
PMID: 19352492, 26858947
Next: step 10

Step 10: glycolate + O2 => glyoxylate + H2O2
Equation: glycolate + O2 -> glyoxylate + H2O2
Compartment: peroxisomal matrix
Catalysed by: HAO1 tetramer, (S)-2-hydroxy-acid oxidase activity (EC 1.1.3.15)
Peroxisomal hydroxyacid oxidase 1 catalyzes the reaction of glycolate and O2 to form glyoxylate and H2O2. The active form of the enzyme is associated with FMN and is a tetramer (Jones et al. 2000; Murray et al. 2008; Vignaud et al. 2007; Williams et al. 2000).
Where:
  HAO1 tetramer = complex of 4 HAO1:FMN complex
  HAO1:FMN complex = complex of HAO1, FMN
PMID: 10777549, 17669354, 18215067, 10978532
Next: step 14, step 11
Leads on, in another pathway, to: 2 H2O2 => O2 + 2 H2O

Step 11: glyoxylate + L-alanine => glycine + pyruvate
Equation: glyoxylate + L-alanine -> Pyruvate + Gly
Compartment: peroxisomal matrix
Catalysed by: AGXT dimer, L-alanine:glyoxylate transaminase activity (EC 2.6.1.44)
Alanine-glyoxylate transaminase (AGXT) catalyzes the irreversible reaction of glyoxylate and alanine to form glycine and pyruvate (Danpure and Jennings 1988). The active form of the enzyme is a homodimer (Zhang et al. 2003) with one molecule of pyridoxal phosphate bound to each subunit (Coulter-Mackie et al. 2005). Mutations in this enzyme are associated with primary hyperoxaluria type I. Mutant alleles encode both catalytically inactive proteins and active ones that are mis-localized to mitochondria (Purdue et al. 1990; Takada et al. 1990).
Where:
  L-alanine = L-alanine zwitterion
  AGXT dimer = complex of 2 PXLP-AGXT
  PXLP-AGXT: with N6-pyridoxal phosphate-L-lysine at 209
PMID: 3416563, 15802217, 1703535, 2363689, 12899834
Next: step 12

Step 12: glycine + O2 => glyoxylate + H2O2 + NH4+
Equation: Gly + H2O + O2 -> glyoxylate + NH4+ + H2O2
Compartment: peroxisomal matrix
Catalysed by: DAO dimer, D-amino-acid oxidase activity (EC 1.4.3.3)
Peroxisomal D-amino-acid oxidase catalyzes the reaction of glycine, water, and O2 to form glyoxylate, H2O2, and NH4+. The active form of the enzyme is a homodimer and has FAD as a cofactor (Kawazoe et al. 2006; Molla et al. 2006).
Where:
  DAO dimer = complex of 2 D-amino-acid oxidase:FAD complex
  D-amino-acid oxidase:FAD complex = complex of DAO, FAD(3-)
PMID: 17088322, 16616139
Next: step 13, step 14, step 11
Leads on, in another pathway, to: 2 H2O2 => O2 + 2 H2O

Step 13: glyoxylate + NADPH + H+ => glycolate + NADP+
Equation: glyoxylate + NADPH + H+ -> NADP+ + glycolate
Compartment: peroxisomal matrix
Catalysed by: GRHPR, glyoxylate reductase (NADPH) activity (EC 1.1.1.79)
Peroxisomal GRHPR catalyzes the reaction of glyoxylate and NADPH + H+ to form glycolate and NADP+. The active form of the enzyme is a monomer (Rumsby and Cregeen 1999); mutations in it are associated with primary hyperoxaluria type II (Cramer et al. 1999).
PMID: 10524214, 10484776
Next: step 10

Step 14: Conversion of glyoxylate to oxalate
Equation: glyoxylate + H2O + O2 -> OX + H2O2
Compartment: peroxisomal matrix
Catalysed by: HAO1 tetramer, glyoxylate oxidase activity (EC 1.2.3.5)
Peroxisomal hydroxyacid oxidase 1 catalyzes the reaction of glyoxylate to form oxalate. The active form of the enzyme is associated with FMN and is a tetramer (Jones et al. 2000; Murray et al. 2008; Vignaud et al. 2007; Williams et al. 2000).
Where:
  OX = oxalate(2-)
PMID: 10777549, 17669354, 18215067, 10978532
Leads on, in another pathway, to: 2 H2O2 => O2 + 2 H2O

Step 15: DDO oxidizes D-Asp to OA
Equation: D-Aspartate(-1) + H2O + O2 -> NH4+ + OA + H2O2
Compartment: peroxisomal matrix
Catalysed by: DDO:FAD, D-aspartate oxidase activity (EC 1.4.3.1)
Peroxisomal DDO (D-aspartate oxidase) catalyzes the oxidation of D-Asp (D-aspartate) to OA (oxaloacetate) with the formation of H2O2. The human enzyme is a monomer with an FAD cofactor (Katane et al. 2010, 2015; Setoyama & Miura 1997), as is its well-characterized bovine homolog (Negri et al. 1992). Its peroxisomal location is inferred from studies in cultured cells of fusion proteins containing the carboxyterminal peptide sequence of DDO (Amery et al. 1998).
Where:
  D-Aspartate(-1) = D-aspartate(1-)
  OA = oxaloacetate(2-)
  DDO:FAD = complex of DDO, FAD(3-)
PMID: 20603179, 1601857, 25747990, 9820813, 9163533

Step 16: GNMT tetramer transfers methyl group from AdoMet to Gly to form AdoHyc and SARC
Equation: L-glycine + SAM -> SARC + H+ + SAH
Compartment: cytosol
Catalysed by: GNMT tetramer, glycine N-methyltransferase activity (EC 2.1.1.20)
Cytosolic glycine N-methyltransferase (GNMT) catalyses the transfer of a methyl group from S-adenosylmethionine (AdoMet) to glycine (Gly) to form sarcosine (SARC, aka N-methylglycine) with the concomitant production of S-adenosylhomocysteine (AdoHcy) (Pakhomova et al. 2004).
Where:
  L-glycine = glycine zwitterion
  SAM = S-adenosyl-L-methionine zwitterion
  SARC = sarcosine zwitterion
  SAH = S-adenosyl-L-homocysteine zwitterion
  GNMT tetramer = complex of 4 GNMT
PMID: 15340920

Members (sub-pathways included) (19): AGXT, AGXT2, ALDH4A1, AMT, DAO, DDO, DLD, DLST, GCSH, GLDC, GNMT, GOT2, GRHPR, HAO1, HOGA1, KGD4, OGDH, PRODH2, PXMP2

Pathway: Glyoxylate metabolism and glycine degradation
Reactome R-HSA-389661; GO: carboxylic acid metabolic process (GO:0019752)

Part of: Amino acid and derivative metabolism
Sub-pathways:
- Glycine degradation

Glyoxylate is generated in the course of glycine and hydroxyproline catabolism and can be converted to oxalate. In humans, this process takes place in the liver. Defects in two enzymes of glyoxylate metabolism, alanine:glyoxylate aminotransferase (AGXT) and glycerate dehydrogenase/glyoxylate reductase (GRHPR), are associated with pathogenic overproduction of oxalate (Danpure 2005). The reactions that interconvert glycine, glycolate, and glyoxylate and convert glyoxylate to oxalate have been characterized in molecular detail in humans. A reaction sequence for the conversion of hydroxyproline to glyoxylate has been inferred from studies of partially purified extracts of rat and bovine liver but the enzymes involved in the corresponding human reactions have not been identified.
PMID: 15956068